CRISPR-mediated ablation of overexpressed EGFR in combination with sunitinib significantly suppresses renal cell carcinoma proliferation
CRISPR-mediated ablation of overexpressed EGFR in combination with sunitinib significantly suppresses renal cell carcinoma proliferation. Bin Liu, et al. PLoS One. 2020;15(5):e0232985. PMC7228069, F6

. Proposed model of CRISPR/Cas9 mediated EGFR knockout in combination with sunitinib and its effect on MAPK signaling pathway in renal cell carcinoma.
